Reaction: Reduced glutathione + Benzo[a]pyrene-4,5-oxide <-> 4,5-Dihydro-4-hydroxy-5-S-glutathionyl-benzo[a]pyrene (SABIO-RK)